Pathway: acetyl-CoA biosynthesis
Organism: Mycobacterium avium (strain 104)

Class: Metabolic intermediate biosynthesis

Sub-pathway: acetyl-CoA from acetate
Step 1 of 2: Acetate kinase, gene ackA (MAV_4758), UniProt A0QLU8, EC 2.7.2.1
  acetate + ATP = acetyl phosphate + ADP [RHEA:11352]
  Cofactors: Mg(2+), Mn(2+)
  Location: Cytoplasm
  Function: Catalyzes the formation of acetyl phosphate from acetate and ATP. Can also catalyze the reverse reaction.
  Evidence for the pathway: by sequence model
